lipid A-core biosynthesis (E. coli K-12)

Source: MetaCyc pathway diagram

Identifier: LIPA-CORESYN-PWY

Processes:
1. ADP-L-glycero-β-D-manno-heptose + α-D-Kdo-(2→4)-α-D-Kdo-(2→6)-lipid A => H+ + heptosyl-Kdo2-lipid A + ADP
   catalysed by: WaaC
2. ADP-L-glycero-β-D-manno-heptose + heptosyl-Kdo2-lipid A => (heptosyl)2-Kdo2-lipid A + H+ + ADP
   catalysed by: WaaF
3. (heptosyl)2-Kdo2-lipid A + UDP-α-D-glucose => UDP + H+ + glucosyl-(heptosyl)2-Kdo2-lipid A
   catalysed by: WaaG (inhibited by Ca2+, Ni2+, Cu2+, Mg2+, Zn2+, Co2+)
4. glucosyl-(heptosyl)2-Kdo2-lipid A + ATP => glucosyl-(heptosyl)2-Kdo2-lipid A-phosphate + H+ + ADP
   catalysed by: WaaP [membrane]
5. glucosyl-(heptosyl)2-Kdo2-lipid A-phosphate + ADP-L-glycero-β-D-manno-heptose => H+ + ADP + glucosyl-(heptosyl)3-Kdo2-lipid A-phosphate
   catalysed by: WaaQ
6. glucosyl-(heptosyl)3-Kdo2-lipid A-phosphate + ATP => glucosyl-(heptosyl)3-Kdo2-lipid A-bisphosphate + H+ + ADP
   catalysed by: WaaY
7. glucosyl-(heptosyl)3-Kdo2-lipid A-bisphosphate + UDP-α-D-galactose => UDP + H+ + galactosyl-glucosyl-(heptosyl)3-Kdo2-lipid A-bisphosphate
   catalysed by: WaaB
8. UDP-α-D-glucose + galactosyl-glucosyl-(heptosyl)3-Kdo2-lipid A-bisphosphate => galactosyl-(glucosyl)2-(heptosyl)3-Kdo2-lipid A-bisphosphate + H+ + UDP
   catalysed by: WaaO
9. galactosyl-(glucosyl)2-(heptosyl)3-Kdo2-lipid A-bisphosphate + UDP-α-D-glucose => galactosyl-(glucosyl)3-(heptosyl)3-Kdo2-lipid A-bisphosphate + UDP + H+
   catalysed by: WaaJ
10. ADP-L-glycero-β-D-manno-heptose + galactosyl-(glucosyl)3-(heptosyl)3-Kdo2-lipid A-bisphosphate => H+ + lipid A-core + ADP
   catalysed by: WaaU
